# acyltransferase
KEGG ortholog K21261
Symbol: calO4

Reactions catalysed:
  4-Deoxy-4-thio-alpha-D-digitoxosyl-calicheamicin T0 + 5-Iodo-2,3-dimethoxyorsellinate-[acp] <=> Calicheamicin PsAg + Acyl-carrier protein (R11419)

Pathways:
  Biosynthesis of enediyne antibiotics (map01059)
  Metabolic pathways (map01100)
  Biosynthesis of secondary metabolites (map01110)

Modules:
  Calicheamicin biosynthesis, calicheamicinone => calicheamicin (M00833)

Functional classification:
  KEGG Orthology (KO) > Brite Hierarchies > Protein families: metabolism > Polyketide biosynthesis proteins
  Polyketide biosynthesis proteins > Polyketide tailoring proteins > Others

Cross-references:
  COG: COG0332

References:
  Ahlert J et al. The calicheamicin gene cluster and its iterative type I enediyne PKS. Science 297:1173-6 (2002) PMID:12183629
